Tyramine
Chilo suppressalis, Comparative Toxicogenomics Database, MeSH D014439

Tyramine results in increased activity of protein:
- OCTBETA2R (PMID 22786641)

Interactions in context:
- Tyramine binds to and affects the activity of TYRR protein (PMID 23129510)
- [Tyramine results in increased activity of TYRR protein] inhibits the reaction [Colforsin results in increased abundance of Cyclic AMP] (PMID 23129510)
